Relations of Homo sapiens CES4A in Comparative Toxicogenomics Database, through Pathway Commons

CES4A is affected by 2,3,7,8-tetrachlorodibenzodioxine [PMID 22574217, 25703434]; Arsenic [PMID 25304211, 32525701]; Lactic Acid [PMID 30851411]; acrylamide [PMID 32763439]; benzo[a]pyrene [PMID 25908611, 32234424, 32417428]; bis(2-ethylhexyl) phthalate [PMID 31163220]; doxorubicin [PMID 29803840]; nickel atom [PMID 24768652]; progesterone [PMID 21540246].